Hydroxamic Acids
Homo sapiens, Comparative Toxicogenomics Database, MeSH D006877

Hydroxamic Acids analog results in decreased expression of protein:
- BCL2, BCL2L1, BIRC5, CCND1, MCL1, MYC (PMID 26088127)

Hydroxamic Acids results in increased expression of protein:
- BAX (PMID 25824412)
- CDKN1A (PMID 27163855)

Hydroxamic Acids results in decreased expression of protein:
- BCL2 (PMID 25824412)
- HIF1A (PMID 27163855)

Hydroxamic Acids results in increased cleavage of protein:
- CASP3, PARP1 (PMID 27163855)

Hydroxamic Acids analog results in increased acetylation of protein:
- TP53 (PMID 19084294)

Interactions in context:
- Hydroxamic Acids analog binds to and results in decreased activity of HDAC2 protein (PMID 19084294)
- Hydroxamic Acids analog inhibits the reaction [IL6 protein results in increased phosphorylation of STAT3 protein] (PMID 26088127)
- Hydroxamic Acids inhibits the reaction [Tetradecanoylphorbol Acetate results in increased expression of MMP2 protein] (PMID 27163855)
- Hydroxamic Acids inhibits the reaction [Tetradecanoylphorbol Acetate results in increased secretion of MMP2 protein] (PMID 27163855)
- Hydroxamic Acids inhibits the reaction [Tetradecanoylphorbol Acetate results in increased expression of MMP9 protein] (PMID 27163855)
- Hydroxamic Acids inhibits the reaction [Tetradecanoylphorbol Acetate results in increased secretion of MMP9 protein] (PMID 27163855)
- Hydroxamic Acids analog results in decreased phosphorylation of and results in decreased activity of STAT3 protein (PMID 26088127)

Effects on cell and tissue processes:
- Hydroxamic Acids results in increased alpha-tubulin acetylation, in MCF-7 Cells (PMID 27163855)
- Hydroxamic Acids analog results in increased apoptotic process, in Ovary, Cell Line, Tumor (PMID 19084294)
- Hydroxamic Acids results in increased apoptotic process, in HCT116 Cells (PMID 25824412)
- Hydroxamic Acids results in increased apoptotic process, in MCF-7 Cells (PMID 27163855)
- Hydroxamic Acids analog results in decreased cell population proliferation, in Lung, Cell Line, Tumor (PMID 19084294)
- Hydroxamic Acids analog results in decreased cell population proliferation, in Myeloid Cells, Cell Line, Tumor (PMID 19084294)
- Hydroxamic Acids analog results in decreased cell population proliferation, in Ovary, Cell Line, Tumor (PMID 19084294)
- Hydroxamic Acids analog results in decreased cell population proliferation, in HCT116 Cells (PMID 19084294)
- Hydroxamic Acids results in decreased cell population proliferation, in HCT116 Cells (PMID 25824412)
- Hydroxamic Acids results in decreased cell population proliferation, in MCF-7 Cells (PMID 25824412, 27163855)
- Hydroxamic Acids results in decreased cell population proliferation, in Hep G2 Cells (PMID 25824412)
- Hydroxamic Acids results in decreased cell population proliferation, in Prostate, Cell Line, Tumor (PMID 25824412)
- Hydroxamic Acids results in decreased cell population proliferation, in Breast, Cell Line, Tumor (PMID 25824412, 27163855)
- Hydroxamic Acids results in decreased cell population proliferation, in Neurons, Cell Line, Tumor (PMID 25824412)
- Hydroxamic Acids results in decreased cell population proliferation, in Lung, Cell Line, Tumor (PMID 27163855)
- Hydroxamic Acids results in decreased histone deacetylase activity, in HCT116 Cells (PMID 25824412)
- Hydroxamic Acids results in increased histone H3 acetylation, in MCF-7 Cells (PMID 27163855)
- Hydroxamic Acids analog results in increased negative regulation of histone deacetylase activity, in HCT116 Cells (PMID 25699604)
- Hydroxamic Acids results in increased negative regulation of mitotic cell cycle, in HCT116 Cells (PMID 25824412)
- Hydroxamic Acids results in increased negative regulation of mitotic cell cycle, in MCF-7 Cells (PMID 27163855)
- Hydroxamic Acids analog results in increased phosphatidylserine exposure on apoptotic cell surface, in Neuroglia, Cell Line, Tumor (PMID 26088127)
- Hydroxamic Acids analog results in increased phosphatidylserine exposure on apoptotic cell surface, in Mammary Glands, Human, Cell Line, Tumor (PMID 26088127)
- Hydroxamic Acids analog results in increased positive regulation of cell death, in Neuroglia, Cell Line, Tumor (PMID 26088127)
- Hydroxamic Acids analog results in increased positive regulation of cell death, in Mammary Glands, Human, Cell Line, Tumor (PMID 26088127)
- Hydroxamic Acids analog results in increased positive regulation of cell death, in Prostate, Cell Line, Tumor (PMID 26088127)
- Hydroxamic Acids analog results in increased positive regulation of cell death, in Pancreas, Cell Line, Tumor (PMID 26088127)
- Hydroxamic Acids analog results in increased positive regulation of cell death, in Ovary, Cell Line, Tumor (PMID 26088127)
- Hydroxamic Acids analog results in decreased positive regulation of cell migration, in Neuroglia, Cell Line, Tumor (PMID 26088127)
- Hydroxamic Acids analog results in decreased positive regulation of cell migration, in Mammary Glands, Human, Cell Line, Tumor (PMID 26088127)
- Hydroxamic Acids analog results in decreased positive regulation of cell migration, in Prostate, Cell Line, Tumor (PMID 26088127)
- Hydroxamic Acids analog results in decreased positive regulation of cell population proliferation, in Neuroglia, Cell Line, Tumor (PMID 26088127)
- Hydroxamic Acids analog results in decreased positive regulation of cell population proliferation, in Mammary Glands, Human, Cell Line, Tumor (PMID 26088127)
- Hydroxamic Acids analog results in decreased positive regulation of mitotic cell cycle, in Neuroglia, Cell Line, Tumor (PMID 26088127)
- Hydroxamic Acids analog results in decreased positive regulation of mitotic cell cycle, in Mammary Glands, Human, Cell Line, Tumor (PMID 26088127)
- Hydroxamic Acids results in decreased wound healing, spreading of cells, in MCF-7 Cells (PMID 27163855)
